# SAM-SAH regulon

Organism: Roseovarius sp. 217
Source: RegPrecise 3
Regulator type: RNA regulatory element
Size: 1 genes in 1 operons
Method: comparative genomics reconstruction; positions are relative to the first gene's start codon

Regulated operons:
Operon metK
  Element: ATCCCCCACAACGGC... at -52 (score 57)
  metK (ROS217_17232): S-adenosylmethionine synthetase (EC 2.5.1.6)

Biological process: Methionine metabolism
Effector: S-adenosylmethionine; S-adenosylhomocysteine
Regulator family: RF01727
Regulog: SAM-SAH - Rhodobacterales
